Infectious life cycle of L
Development of a novel oral vaccine against Mycobacterium avium paratuberculosis and Johne disease. C Johnston, et al. Bioeng Bugs. 2010 May-Jun;1(3):155-163. PMC3026420, Figure 2

Infectious life cycle of L. monocytogenes (adapted from Sleator and Hill). Listeria has the ability to cross the epithelial barrier, through the expression of internalins (inlA, inlB), and after which be engulfed by sub-epithelial macrophage (A). While in the phagosome a number of cells are lysed (B) releasing antigens for subsequent presentation through the MHC class II pathway to stimulate CD4+ immune responses (C). Alternatively, Listeria escapes the phagosome using a pore forming cytolysin called listeriolysin O (D). Within the cytosol, Listerial proteins may be processed via the MHC class I pathway for stimulation of CD8+ immune responses (E). Listeria may also pass to neighboring cells through the expression of other virulence factors (F).

Automatic matches of the figure's words to Homo sapiens gene names (unchecked): CD4, CD8A, CD8B
